EC 3.2.1.51: alpha-L-fucosidase (BRENDA) (part 7 of 8)
Reaction: an alpha-L-fucoside + H2O = L-fucose + an alcohol

Protein in Bacteroides fragilis: studied in [Berg 1980]; BF9343_3492 (Q5L9F5), BF9343_3156 (Q5LAD6), BF9343_0773 (Q5LH32), BF9343_0028 (Q5LJ69), Q64PP0, BF3420 (Q64QR8), Q64VK9, Q64XY9, Q650P6 (BF9343_3492 (Q5L9F5): putative exported hydrolase; NCTC 9343, comparative and phylogenetic analysis of alpha-L-fucosidase genes; BF9343_3156 (Q5LAD6): putative exported alpha-L-fucosidase protein; NCTC 9343, comparative and phylogenetic analysis of alpha-L-fucosidase genes; BF9343_0773 (Q5LH32): putative alpha-L-fucosidase; NCTC 9343, comparative and phylogenetic analysis of alpha-L-fucosidase genes; BF9343_0028 (Q5LJ69): putative alpha-L-fucosidase protein; NCTC 9343, comparative and phylogenetic analysis of alpha-L-fucosidase genes; Q64PP0: probable alpha-L-fucosidase; YCH46, comparative and phylogenetic analysis of alpha-L-fucosidase genes; BF3420 (Q64QR8): YCH46, comparative and phylogenetic analysis of alpha-L-fucosidase genes; Q64VK9: YCH46, comparative and phylogenetic analysis of alpha-L-fucosidase genes; Q64XY9: YCH46, comparative and phylogenetic analysis of alpha-L-fucosidase genes; Q650P6: YCH46, comparative and phylogenetic analysis of alpha-L-fucosidase genes) [Intra 2007]
Substrates and products in Bacteroides fragilis: 4-nitrophenyl-alpha-L-fucopyranoside + H2O -> 4-nitrophenol + alpha-L-fucose [Berg 1980]
Specific activity in Bacteroides fragilis: 0.09 µmol/min/mg (at pI 5.9) [Berg 1980]; 1.69 µmol/min/mg (at pI 6.3) [Berg 1980]; 2.17 µmol/min/mg (at pI 8.2) [Berg 1980]
Localisation in Bacteroides fragilis: extracellular [Berg 1980]
Source tissue in Bacteroides fragilis: cell culture [Berg 1980]
Molecular weight in Bacteroides fragilis: 68000 Da (gel filtration, two acid forms) [Berg 1980]; 85000 Da (gel filtration, neutral form) [Berg 1980]
pH optimum in Bacteroides fragilis: 6.1 (neutral alpha-fucosidase form) [Berg 1980]; 6.3 [Berg 1980]
Purification in Bacteroides fragilis: partial, three forms at different pI-values [Berg 1980]

Protein in Mercenaria mercenaria: studied in [Concha-Slebe 1979]
Natural substrates and products in Mercenaria mercenaria: Fuc-alpha-(1-2)-Gal-beta-(1-3)-GlcNAc-beta-(1-3)-Gal-beta-(1-4)-Glc + H2O -> alpha-L-fucose + Gal-beta-(1-3)-GlcNAc-beta-(1-3)-Gal-beta-(1-4)-Glc (low activity) [Concha-Slebe 1979]; Fuc-alpha-(1-2)-Gal-beta-(1-3)-GlcNAc-beta-(1-3)-Gal-beta-(1-4)-Glc + H2O -> alpha-L-fucose + Gal-beta-(1-3)-GlcNAc-beta-(1-3)-Gal-beta-(1-4)-Glc (lacto-N-fucopentaose I) [Concha-Slebe 1979]; glycoprotein + H2O -> alpha-L-fucose + ? (salivary human type H) [Concha-Slebe 1979]; glycosphingolipid + H2O -> alpha-L-fucose + ? (blood-group active types B and H) [Concha-Slebe 1979]; lacto-N-fucopentaose II + H2O -> alpha-L-fucose + Gal-beta-(1-3)-GlcNAc-beta-(1-3)-Gal-beta-(1-4)-Glc [Concha-Slebe 1979]; thyroglobulin + H2O -> alpha-L-fucose + ? (bovine) [Concha-Slebe 1979]
Substrates and products in Mercenaria mercenaria: 4-nitrophenyl-alpha-L-fucopyranoside + H2O -> 4-nitrophenol + alpha-L-fucose [Concha-Slebe 1979]; thyroglobulin + H2O -> alpha-L-fucose + ? (from bovine) [Concha-Slebe 1979]
KM in Mercenaria mercenaria: 0.6 mM for 4-nitrophenyl-alpha-L-fucopyranoside [Concha-Slebe 1979]
Source tissue in Mercenaria mercenaria: hepatopancreas [Concha-Slebe 1979]
pH optimum in Mercenaria mercenaria: 5.5 [Concha-Slebe 1979]
Purification in Mercenaria mercenaria: to homogeneity, affinity chromatography, two isoforms [Concha-Slebe 1979]

Protein in Streptomyces sp.: OH11242 [Goso 2001]; Q9Z4I9 (comparative and phylogenetic analysis of alpha-L-fucosidase genes) [Intra 2007]
Substrates and products in Streptomyces sp.: fucose residues from fucose-containing oligosaccharide chains on porcine gastric mucin + H2O -> ? (fase I, not: fase II) [Goso 2001]; p-nitrophenyl alpha-L-fucoside + H2O -> p-nitrophenol + alpha-L-fucose (fase II, not: fase I) [Goso 2001]
Source tissue in Streptomyces sp.: culture condition:porcine gastric mucin-grown cell [Goso 2001]
Subunits in Streptomyces sp.: x * 59000, fase I, x * 56000 + x * 57000, fase II, SDS-PAGE [Goso 2001]
Molecular weight in Streptomyces sp.: 56000 Da (x * 59000, fase I, x * 56000 + x * 57000, fase II, SDS-PAGE) [Goso 2001]; 57000 Da (x * 59000, fase I, x * 56000 + x * 57000, fase II, SDS-PAGE) [Goso 2001]; 59000 Da (x * 59000, fase I, x * 56000 + x * 57000, fase II, SDS-PAGE) [Goso 2001]
pH optimum in Streptomyces sp.: 4.7 (fase II, two activity maxima are found at pH 4.7 and 6.5) [Goso 2001]; 5.5-6 (fase I) [Goso 2001]; 6.5 (fase II, two activity maxima are found at pH 4.7 and 6.5) [Goso 2001]
Purification in Streptomyces sp.: two fractions, fase I and II [Goso 2001]

Protein in Penaeus monodon: studied in [Chuang 1991]
Substrates and products in Penaeus monodon: 4-methylumbelliferyl-alpha-L-fucopyranoside + H2O -> 4-methylumbelliferone + alpha-L-fucose [Chuang 1991]
KM in Penaeus monodon: 0.022 mM for 4-methylumbelliferyl-alpha-L-fucopyranoside [Chuang 1991]
Specific activity in Penaeus monodon: 31250 µmol/min/mg [Chuang 1991]
Source tissue in Penaeus monodon: hepatopancreas [Chuang 1991]
Post-translational modification in Penaeus monodon: glycoprotein (sialylated) [Chuang 1991]
Subunits in Penaeus monodon: tetramer (4 * 63000, SDS-PAGE) [Chuang 1991]
Molecular weight in Penaeus monodon: 63000 Da (4 * 63000, SDS-PAGE) [Chuang 1991]; 233000 Da (gel filtration) [Chuang 1991]
pH optimum in Penaeus monodon: 5.5 [Chuang 1991]
Thermal stability in Penaeus monodon: 65 °C (stable for 10 min) [Chuang 1991]
Purification in Penaeus monodon: to homogeneity, chromatography techniques [Chuang 1991]

Protein in Octopus vulgaris: studied in [D'Aniello 1982]
Natural substrates and products in Octopus vulgaris: glycopeptide + H2O -> alpha-L-fucose + ? (cellular source of substrate) [D'Aniello 1982]
Substrates and products in Octopus vulgaris: 4-nitrophenyl-alpha-L-fucopyranoside + H2O -> 4-nitrophenol + alpha-L-fucose [D'Aniello 1982]
KM in Octopus vulgaris: 0.358 mM for 4-nitrophenyl-alpha-L-fucopyranoside [D'Aniello 1982]
Specific activity in Octopus vulgaris: 38.9 µmol/min/mg [D'Aniello 1982]
Source tissue in Octopus vulgaris: hepatopancreas [D'Aniello 1982]
Molecular weight in Octopus vulgaris: 70000-75000 Da (gel filtration) [D'Aniello 1982]
pH optimum in Octopus vulgaris: 3 (one of two pH-optima) [D'Aniello 1982]; 5.5 (one of two pH-optima) [D'Aniello 1982]
Temperature optimum in Octopus vulgaris: 70 °C [D'Aniello 1982]
Thermal stability in Octopus vulgaris: 70 °C (50% loss of activity after 5 min) [D'Aniello 1982]
Purification in Octopus vulgaris: to homogeneity, affinity chromatography [D'Aniello 1982]

Protein in Tannerella forsythia: BFO_2737 (G8UMQ6) [Megson 2015]
Substrates and products in Tannerella forsythia: 4-nitrophenyl alpha-L-fucopyranoside + H2O -> 4-nitrophenol + alpha-L-fucopyranose [Megson 2015]; TfFuc1 is a unique alpha(1,2)-fucosidase that also possesses alpha(1,6) specificity on small unbranched substrates [Megson 2015]
Inhibitors (-) in Tannerella forsythia: alpha-L-fucose (competitive) [Megson 2015]; deoxyfuconojirimycin (competitive) [Megson 2015]
KM in Tannerella forsythia: 0.67 mM for 4-nitrophenyl alpha-L-fucopyranoside (22°C, pH 9.0) [Megson 2015]
Function in Tannerella forsythia: physiological function (the biological role of the enzyme may well be in the metabolism of short oligosaccharides in the periplasm, thereby indirectly contributing to the virulence of this organism) [Megson 2015]
Localisation in Tannerella forsythia: all the detectable activity is found in the non-membrane associated fraction comprising both the cytoplasmic and periplasmic content [Megson 2015]
pH optimum in Tannerella forsythia: 9 [Megson 2015]
Cloning in Tannerella forsythia: the Tffuc1 gene is cloned into pET22-b(C) vector and expressed in Escherichia coli as a C-terminally His6-tagged protein [Megson 2015]
Names used in Tannerella forsythia: bfo_2737 [Megson 2015]; TfFuc1 [Megson 2015]

Protein in Polititapes rhomboides: studied in [Cabezas 1979]
Substrates and products in Polititapes rhomboides: 4-nitrophenyl-alpha-L-fucopyranoside + H2O -> 4-nitrophenol + alpha-L-fucose [Cabezas 1979]
Inhibitors (-) in Polititapes rhomboides: alpha-L-fucose (competitive inhibition at 50 mM) [Cabezas 1979]; Hg2+ (effective non-competitive inhibition at 2 mM) [Cabezas 1979]
KM in Polititapes rhomboides: 0.14 mM for 4-nitrophenyl-alpha-L-fucopyranoside [Cabezas 1979]
Source tissue in Polititapes rhomboides: hepatopancreas [Cabezas 1979]
Molecular weight in Polititapes rhomboides: 200000 Da (gel filtration) [Cabezas 1979]
pH optimum in Polititapes rhomboides: 5.3 [Cabezas 1979]
pH stability in Polititapes rhomboides: 4-6 (stable between) [Cabezas 1979]
Thermal stability in Polititapes rhomboides: 60 °C (fully active for 5 min) [Cabezas 1979]
Purification in Polititapes rhomboides: to homogeneity, isoelectric focusing [Cabezas 1979]

Protein in Haliotis gigantea: abalone [Tanakai 1968]
Natural substrates and products in Haliotis gigantea: submaxillary mucin + H2O -> alpha-L-fucose + ? (one form, optimally active at pH 5, not able to hydrolyse p-nitrophenyl-alpha-L-fucopyranoside) [Tanakai 1968]; submaxillary mucin + H2O -> alpha-L-fucose + ? (A-minus type and desialyzed, porcine) [Tanakai 1968]
Substrates and products in Haliotis gigantea: 4-nitrophenyl-alpha-L-fucopyranoside + H2O -> 4-nitrophenol + alpha-L-fucose [Tanakai 1968]
Source tissue in Haliotis gigantea: liver (two forms: S1 and S3) [Tanakai 1968]
pH optimum in Haliotis gigantea: 2 (form S3) [Tanakai 1968]; 5 (form S1) [Tanakai 1968]
Temperature optimum in Haliotis gigantea: 55 °C (form S1) [Tanakai 1968]
pH stability in Haliotis gigantea: 3-5 (form S1, most stable between) [Tanakai 1968]; 5-6 (most stable within, form S3) [Tanakai 1968]
Purification in Haliotis gigantea: partial [Tanakai 1968]

Protein in Cavia porcellus: guinea pig [Shoarinejad 1993, Johnson 1990]
Substrates and products in Cavia porcellus: 4-methylumbelliferyl-alpha-L-fucopyranoside + H2O -> 4-methylumbelliferone + alpha-L-fucose [Shoarinejad 1993, Johnson 1990]
KM in Cavia porcellus: 0.12 mM for 4-methylumbelliferyl-alpha-L-fucopyranoside [Johnson 1990]
Source tissue in Cavia porcellus: brain (activities below and above pI 7.0) [Shoarinejad 1993]; liver [Shoarinejad 1993]; spleen (activities below and above pI 7.0) [Shoarinejad 1993]; liver (no activity above pI 7.0) [Johnson 1990]
Post-translational modification in Cavia porcellus: glycoprotein [Johnson 1990]
pH optimum in Cavia porcellus: 5.8 [Johnson 1990]
pH range in Cavia porcellus: 3-5 (low activity between) [Johnson 1990]

Protein in Arabidopsis thaliana: studied in [de La Torre 2002]; comparative and phylogenetic analysis of alpha-L-fucosidase genes [Intra 2007]
Substrates and products in Arabidopsis thaliana: 2alpha-fucosyl-lactitol + H2O -> ? [de La Torre 2002]; not: p-nitrophenyl-alpha-L-fucoside [de La Torre 2002]; Xylalpha(1-6)Glcbeta(1-4)[Xylalpha(1-6)]Glcbeta(1-4)[Fucalpha(1-2)Galbeta(1-2)Xylalpha(1-6)]Glcbeta(1-4)Glc + H2O -> Xylalpha(1-6)Glcbeta(1-4)[Xylalpha(1-6)]Glcbeta(1-4)[Galbeta(1-2)Xylalpha(1-6)]Glcbeta(1-4)Glc + alpha-L-fucose [de La Torre 2002]
Localisation in Arabidopsis thaliana: apoplast [de La Torre 2002]
Subunits in Arabidopsis thaliana: x * 38000 [de La Torre 2002]
Molecular weight in Arabidopsis thaliana: 38000 Da (x * 38000) [de La Torre 2002]
pI in Arabidopsis thaliana: 6.9 (isoelectric focusing) [de La Torre 2002]
Cloning in Arabidopsis thaliana: expression in Pichia pastoris [de La Torre 2002]

Protein in Trypanosoma congolense: studied in [Gregg 2008]
Substrates and products in Trypanosoma congolense: 4-methylumbelliferyl-beta-fucoside -> ? [Gregg 2008]
Inhibitors (-) in Trypanosoma congolense: time-associated loss in the activity of alpha-fucosidase post infection. Sialic acid release is correlated with a gradual loss in activity of the enzyme [Gregg 2008]
KM in Trypanosoma congolense: 0.00325 mM for 4-methylumbelliferyl-beta-fucoside (control semen) [Gregg 2008]; 0.01825 mM for 4-methylumbelliferyl-beta-fucoside (infected semen) [Gregg 2008]
Source tissue in Trypanosoma congolense: semen [Gregg 2008]
pH range in Trypanosoma congolense: alpha-fucosidase from the uninfected semen displays a broad acidic pH range of 4.55.5 and a subsequent neutral optimum of pH 6.87.2. There is an absence of the neutral pH optimum for the pathological semen [Gregg 2008]
Temperature optimum in Trypanosoma congolense: 35 °C [Gregg 2008]
Purification in Trypanosoma congolense: partially purified [Gregg 2008]
Application in Trypanosoma congolense: medicine (quality of semen is affected in part by the loss in the activity of alpha-fucosidase, which may be useful in early diagnosis of the loss in reproductive capacity during the course of trypanosomiasis and fertility tests) [Gregg 2008]

Protein in Aspergillus niger: studied in [Ajisaka 1998]
Natural substrates and products in Aspergillus niger: Fuc-alpha-(1-3)-GlcNAc + H2O -> alpha-L-fucose + N-acetyl-D-glucosamine (slow hydrolysis rate) [Ajisaka 1998]
Substrates and products in Aspergillus niger: 4-nitrophenyl-alpha-L-fucopyranoside + N-acetyl-D-glucosamine + H2O -> 4-nitrophenol + alpha-L-Fuc-(1-3)-D-GlcNAc (transglycosylation activity; product: no other isomer) [Ajisaka 1998]
Localisation in Aspergillus niger: extracellular [Ajisaka 1998]
Thermal stability in Aspergillus niger: 50 °C (stable up to) [Ajisaka 1998]
Organic solvents in Aspergillus niger: dimethyl formamide [Ajisaka 1998]; dimethyl sulfoxide [Ajisaka 1998]; dioxane [Ajisaka 1998]

Protein in Phlebotomus papatasi: desert and oasis flies studied, male and female, Neot Hakikar (oasis), Jordan Valley spring (wet), Kfar Adumim starved (arid), Jordan Valley autumn (arid) [Jacobson 2007]
Substrates and products in Phlebotomus papatasi: 4-nitrophenyl-alpha-L-fucoside + H2O -> 4-nitrophenol + alpha-L-fucose (activity measured in whole fly homogenates, substrate concentration of 6 mM in citrate buffer) [Jacobson 2007]
Specific activity in Phlebotomus papatasi: assay described, enzyme activity measured in homogenates of 10 to 15 male and female flies before and after sucrose meals, monitoring by spectroscopy, values of relative activity shown, flies of arid regions tend to produce more alpha-fucosidase activity than those originating in sugar-rich environments [Jacobson 2007]
Source tissue in Phlebotomus papatasi: whole body (whole fly homogenates) [Jacobson 2007]
pH optimum in Phlebotomus papatasi: 5.7 (assay at, pH-optimum estimated for) [Jacobson 2007]
Application in Phlebotomus papatasi: analysis (comparison of glycolytic and chitinolytic enzyme activities between desert and oasis flies of Phlebotomus papatasi to evaluate potential differences in susceptibility to infection with Leishmania major) [Jacobson 2007]
Names used in Phlebotomus papatasi: alpha-L-fucosidase [Jacobson 2007]

Protein in Limulus polyphemus: studied in [Jain 1977]
Substrates and products in Limulus polyphemus: 4-nitrophenyl-alpha-L-fucopyranoside + H2O -> 4-nitrophenol + alpha-L-fucose [Jain 1977]
Specific activity in Limulus polyphemus: 0.39 µmol/min/mg [Jain 1977]
Source tissue in Limulus polyphemus: serum [Jain 1977]
Storage in Limulus polyphemus: 4°C, 0.2 M sodium citrate, pH 6.0, 20% polyethylene glycol, 2 months [Jain 1977]
Purification in Limulus polyphemus: to homogeneity, affinity chromatography [Jain 1977]

Protein in Thermus sp. Y5: studied in [Eneyskaya 2001]
Substrates and products in Thermus sp. Y5: alpha-L-Fuc-(1-2)-beta-D-Gal-(1-3)-D-GalNAc + H2O -> alpha-L-fucose + beta-D-Gal-(1-3)-D-GalNAc [Eneyskaya 2001]; alpha-L-Fuc-(1-2)-beta-D-Gal-(1-4)-beta-D-GlcNAc-1-Me + H2O -> alpha-L-fucose + beta-D-Gal-(1-4)-beta-D-GlcNAc-1-Me [Eneyskaya 2001]; beta-D-GlcNAc-(1-4)-(alpha-L-Fuc-(1-6))-D-GlcNAc + H2O -> alpha-L-fucose + beta-D-GlcNAc-(1-4)-D-GlcNAc [Eneyskaya 2001]; methyl alpha-L-fucopyranoside + H2O -> methanol + alpha-L-fucose (or methanol or ethanol as acceptor) [Eneyskaya 2001]; not: p-nitrophenyl beta-D-fucoside, p-nitrophenyl beta-L-fucopyranoside, p-nitrophenyl N-acetyl-beta-D-glucosaminide, p-nitrophenyl alpha-mannopyranoside [Eneyskaya 2001]

Protein in Bacteroides thetaiotaomicron: BT_3665 (Q8A1J6), BT_1842 (Q8A6N5) (BT_3665 (Q8A1J6): VPI5482, comparative and phylogenetic analysis of alpha-L-fucosidase genes; BT_1842 (Q8A6N5): VPI5482, comparative and phylogenetic analysis of alpha-L-fucosidase genes) [Intra 2007]; studied in [Lammerts van Bueren 2010]
Substrates and products in Bacteroides thetaiotaomicron: series of snapshots of the reaction coordinate. The Michaelis complex is observed in a 1C4 conformation, and a trapped covalent intermediate in the 3S1 skew boat which together provides structural evidence for a latitudinal Southern Hemisphere 1C4-3H4-3S1 pathway for terminal alpha-L-fucoside hydrolysis [Lammerts van Bueren 2010]
Variants in Bacteroides thetaiotaomicron: D229N (inactive, mutation of the catalytic nucleophile. Crystallization data) [Lammerts van Bueren 2010]; E288Q (acid/base variant, crystallization data in complex with substrate 2-fluoro fucosyl fluoride) [Lammerts van Bueren 2010]
Crystal structure in Bacteroides thetaiotaomicron: crystals of mutant D229 soaked with aryl glycoside substrate 4-nitrophenyl alpha-L-fucoside. X-ray data at 1.95 A resolution reveal an unambiguous electron density for the unhydrolysed substrate, which is in the 1C4 conformation. Trapping of fucosyl-enzyme intermediate on the E288Q variant and analysis at 2.1 A. Again, the observed electron density reveals the trapped beta-L-fucosyl enzyme intermediate, here in the 3S1 conformation with the beta-linkage to the nucleophile Asp229 [Lammerts van Bueren 2010]

Protein in Rattus norvegicus: Fuca1 (P17164), Fuca2 (Q6AYS4) (Fuca1 (P17164): precursor; comparative and phylogenetic analysis of alpha-L-fucosidase genes; Fuca2 (Q6AYS4): precursor; comparative and phylogenetic analysis of alpha-L-fucosidase genes) [Intra 2007]
Names used in Rattus norvegicus: alpha-L-fucosidase 2 [Intra 2007]; alpha-L-fucosidase I [Intra 2007]; alpha-L-fucoside fucohydrolase 2 [Intra 2007]; Fuca1 [Intra 2007]; Fuca2 [Intra 2007]

Protein in Formosa algae: studied in [Silchenko 2017]
Substrates and products in Formosa algae: 4-nitrophenyl-alpha-L-fucopyranoside + H2O -> 4-nitrophenol + alpha-L-fucopyranose [Silchenko 2017]
Inhibitors (-) in Formosa algae: the enzyme is inhibited by metabolites in the aqueous ethanol extract of Fucus evanescens [Silchenko 2017]
Function in Formosa algae: physiological function (the enzyme is involved in fucoidan metabolism) [Silchenko 2017]
Cloning in Formosa algae: expression in Escherichia coli [Silchenko 2017]
Names used in Formosa algae: FucFA [Silchenko 2017]

Protein in Emticicia oligotrophica DSM 17448: studied in [Liu 2016]
Substrates and products in Emticicia oligotrophica DSM 17448: 3-fucosyllactose + H2O -> L-fucose + (cleavage of alpha-1,3 bond, low efficiency) [Liu 2016]; 4-nitrophenyl-alpha-L-fucopyranoside + H2O -> 4-nitrophenol + L-fucose [Liu 2016]; the enzyme can only cleave alpha1,3-linked fucose residues from 3-fucosyllactose and lacto-N-fucopentaose III with low efficiency [Liu 2016]; the enzyme hydrolyzes alpha-(1->6)-linked fucose exclusively [Liu 2016]; the enzyme showed good hydrolytic activities towards various alpha1,3- and alpha1,4-bearing fucosyloligosaccharide glycan structures, whereas no defucosylation is observed with the tested alpha1,2- and alpha1,6-fucose containing oligosaccharides [Liu 2016]

Protein in Brassica oleracea: studied in [de La Torre 2002]
Source tissue in Brassica oleracea: leaf [de La Torre 2002]
Subunits in Brassica oleracea: x * 37000, SDS-PAGE [de La Torre 2002]
Molecular weight in Brassica oleracea: 37000 Da (x * 37000, SDS-PAGE) [de La Torre 2002]; 200000 Da (gel filtration) [de La Torre 2002]

Protein in Ciona intestinalis: comparative and phylogenetic analysis of alpha-L-fucosidase genes [Intra 2007]
Substrates and products in Ciona intestinalis: all eukaryotic alpha-L-fucosidases contain a catalytic N-terminal domain with a (beta/alpha)8-TIM barrel structure and a C-terminal domain [Intra 2007]
Names used in Ciona intestinalis: Fuca1 [Intra 2007]; Fuca2 [Intra 2007]; Fuca3 [Intra 2007]

Protein in Takifugu rubripes / Tetraodon nigroviridis: comparative and phylogenetic analysis of alpha-L-fucosidase genes [Intra 2007]
Substrates and products in Takifugu rubripes / Tetraodon nigroviridis: all eukaryotic alpha-L-fucosidases contain a catalytic N-terminal domain with a (beta/alpha)8-TIM barrel structure and a C-terminal domain [Intra 2007]
Names used in Takifugu rubripes / Tetraodon nigroviridis: Fuca1 [Intra 2007]; Fuca2 [Intra 2007]

Protein in Patella vulgata: studied in [Levvy 1961]
Substrates and products in Patella vulgata: 4-nitrophenyl-alpha-L-fucopyranoside + H2O -> 4-nitrophenol + alpha-L-fucose [Levvy 1961]
Source tissue in Patella vulgata: viscus [Levvy 1961]

Protein in Streptomyces sp. OH11242: OH11242 [Goso 2001]
Substrates and products in Streptomyces sp. OH11242: fucose residues from fucose-containing oligosaccharide chains on porcine gastric mucin + H2O -> ? (fase I, not: fase II) [Goso 2001]; p-nitrophenyl alpha-L-fucoside + H2O -> p-nitrophenol + alpha-L-fucose (fase II, not: fase I) [Goso 2001]

Protein in Canis lupus familiaris: FUCA1 (P48300) (precursor; comparative and phylogenetic analysis of alpha-L-fucosidase genes) [Intra 2007]
Names used in Canis lupus familiaris: alpha-L-fucosidase I [Intra 2007]; Fuca1 [Intra 2007]

Protein in Drosophila erecta / Drosophila mojavensis / Drosophila pseudoobscura / Drosophila simulans / Drosophila virilis / Drosophila yakuba / Monodelphis domestica: comparative and phylogenetic analysis of alpha-L-fucosidase genes [Intra 2007]
Substrates and products in Drosophila erecta / Drosophila mojavensis / Drosophila pseudoobscura / Drosophila simulans / Drosophila virilis / Drosophila yakuba / Monodelphis domestica: all eukaryotic alpha-L-fucosidases contain a catalytic N-terminal domain with a (beta/alpha)8-TIM barrel structure and a C-terminal domain [Intra 2007]
Names used in Drosophila erecta / Drosophila mojavensis / Drosophila pseudoobscura / Drosophila simulans / Drosophila virilis / Drosophila yakuba / Monodelphis domestica: FucA [Intra 2007]

Protein in Gallus gallus: comparative and phylogenetic analysis of alpha-L-fucosidase genes [Intra 2007]
Substrates and products in Gallus gallus: all eukaryotic alpha-L-fucosidases contain a catalytic N-terminal domain with a (beta/alpha)8-TIM barrel structure and a C-terminal domain [Intra 2007]
Names used in Gallus gallus: Fuca1 [Intra 2007]

Protein in Macaca mulatta / Pan troglodytes: comparative and phylogenetic analysis of alpha-L-fucosidase genes [Intra 2007]
Substrates and products in Macaca mulatta / Pan troglodytes: all eukaryotic alpha-L-fucosidases contain a catalytic N-terminal domain with a (beta/alpha)8-TIM barrel structure and a C-terminal domain [Intra 2007]
Names used in Macaca mulatta / Pan troglodytes: Fuca2 [Intra 2007]

Protein in Tannerella forsythia ATCC 43037: BFO_2737 (G8UMQ6) [Megson 2015]
Substrates and products in Tannerella forsythia ATCC 43037: 4-nitrophenyl alpha-L-fucopyranoside + H2O -> 4-nitrophenol + alpha-L-fucopyranose [Megson 2015]; TfFuc1 is a unique alpha(1,2)-fucosidase that also possesses alpha(1,6) specificity on small unbranched substrates [Megson 2015]

Protein in Flavobacterium algicola 12076: A0A8F9R4B3 [Zhou 2022]
Substrates and products in Flavobacterium algicola 12076: 2'-fucosyllactose + H2O -> alpha-L-fucose + lactose [Zhou 2022]; 4-nitrophenyl alpha-L-fucopyranoside + H2O -> 4-nitrophenol + alpha-L-fucopyranose [Zhou 2022]

Protein in Chlorocebus aethiops: studied in [Cordero 2001]
Source tissue in Chlorocebus aethiops: COS-1 cell [Cordero 2001]

Protein in Schistosoma japonicum: Q86FH9 (clone ZZZ276 mRNA sequence; comparative and phylogenetic analysis of alpha-L-fucosidase genes) [Intra 2007]; Q86FH9 [Liu 2009a]

Protein in Xenopus tropicalis: fuca1 (Q5EAL9), fuca2 (Q5M8I5) (fuca1 (Q5EAL9): comparative and phylogenetic analysis of alpha-L-fucosidase genes; fuca2 (Q5M8I5): comparative and phylogenetic analysis of alpha-L-fucosidase genes) [Intra 2007]
Names used in Xenopus tropicalis: fucosidase, alpha-L-1, tissue [Intra 2007]

Protein in Bacteroides thetaiotaomicron Bt2970: studied in [Lammerts van Bueren 2010]
Substrates and products in Bacteroides thetaiotaomicron Bt2970: series of snapshots of the reaction coordinate. The Michaelis complex is observed in a 1C4 conformation, and a trapped covalent intermediate in the 3S1 skew boat which together provides structural evidence for a latitudinal Southern Hemisphere 1C4-3H4-3S1 pathway for terminal alpha-L-fucoside hydrolysis [Lammerts van Bueren 2010]

Protein in Paenibacillus thiaminolyticus CCM 3599: aLfuk2 (K0JCW6) [Benesova 2015]
Substrates and products in Paenibacillus thiaminolyticus CCM 3599: 4-nitrophenyl alpha-L-fucopyranoside + H2O -> 4-nitrophenol + alpha-L-fucopyranose (the enzyme shows a low transglycosylation potential) [Benesova 2015]

Protein in Formosa algae KMM 3553T: studied in [Silchenko 2017]
Substrates and products in Formosa algae KMM 3553T: 4-nitrophenyl-alpha-L-fucopyranoside + H2O -> 4-nitrophenol + alpha-L-fucopyranose [Silchenko 2017]

Protein in Fusarium proliferatum LE1: studied in [Shvetsova 2015]
Substrates and products in Fusarium proliferatum LE1: 4-nitrophenyl alpha-L-fucopyranoside + H2O -> 4-nitrophenol + alpha-L-fucopyranose [Shvetsova 2015]

Protein in no activity in Trichomonas foetus: studied in [Levvy 1961]

Protein in Anopheles gambiae / Apis mellifera / Caenorhabditis briggsae / Strongylocentrotus purpuratus: comparative and phylogenetic analysis of alpha-L-fucosidase genes [Intra 2007]

Protein in Caenorhabditis elegans: W03G11.3 (P49713) (putative alpha-L-fucosidase, precursor; comparative and phylogenetic analysis of alpha-L-fucosidase genes) [Intra 2007]

Protein in Caulobacter vibrioides: CC_0795 (Q9AA16) (putative uncharacterized protein; CB15, comparative and phylogenetic analysis of alpha-L-fucosidase genes) [Intra 2007]

Protein in Clostridium perfringens 13: Q8XNK9 (probable glycosyl hydrolase; comparative and phylogenetic analysis of alpha-L-fucosidase genes) [Intra 2007]

References:
[Levvy 1961] Levvy, G.A.; McAllan, A. Mammalian fucosidases. 2. alpha-L-fucosidase (1961), Biochem. J., 80, 435-439.
[Ajisaka 1998] Ajisaka, K.; Fujimoto, H.; Miyasato, M. An alpha-L-fucosidase from Penicillium multicolor as a candidate enzyme for the synthesis of alpha (1-3)-linked fucosyl oligosaccharides by transglycosylation (1998), Carbohydr. Res., 309, 125-129.
[Shoarinejad 1993] Shoarinejad, F.; Alhadeff, J.A. Rodent tissue alpha-L-fucosidases: analysis of brain and spleen isoforms and characterization of the purified hamster liver enzyme (1993), Comp. Biochem. Physiol. B, 105, 523-528.
[Chuang 1991] Chuang, N.N.; Yeh, C.C.; Lin, K.S. The basic isoelectric form of alpha-L-fucosidase from the hepatopancreas of the shrimp Penaeus monodon (crustacea: decapoda) (1991), Comp. Biochem. Physiol. B, 99, 395-398.
[Johnson 1990] Johnson, S.W.; Alhadeff, J.A. Isoform, kinetic and immunochemical characterization of rodent liver alpha-L-fucosidases (1990), Comp. Biochem. Physiol. B, 97, 713-717.
[D'Aniello 1982] D'Aniello, A.; Hakimi, J.; Cacace, G.M.; Ceccarini, C. The purification and characterization of alpha-L-fucosidase from hepatopancreas of Octopus vulgaris (1982), J. Biochem., 91, 1073-1080.
[Berg 1980] Berg, J.O.; Lindqvist, L.; Nord, C.E. Purification of glycoside hydrolases from Bacteroides fragilis (1980), Appl. Environ. Microbiol., 40, 40-47.
[Concha-Slebe 1979] Concha-Slebe, I.; Presper, K.A.; Basu, S. Purification and properties of alpha-L-fucosidase from Venus mercenaria (1979), Glycoconjugate Res., 2, 873-875.
[Cabezas 1979] Cabezas, J.A.; Reglero, A.; Calvo, P.; Pedro de, M.A. Comparative stuy of alpha-L-fucosidase from three species os marine molluscs: Purification and properties (1979), Glycoconjugate Res., 2, 867-871.
[Jain 1977] Jain, R.S.; Binder, R.L.; Levy-Benshimol, A.; Buck, C.A.; Warren, L. Purification of alpha-L-fucosidase from various sources by affinity chromatography (1977), J. Chromatogr., 139, 283-290.
[Tanakai 1968] Tanakai, K.; Nakano, T.; Noguchi, S.; Pigman, W. Purification of alpha-L-fucosidase of abalone livers (1968), Arch. Biochem. Biophys., 126, 624-633.
[Goso 2001] Goso, Y.; Ishihara, K.; Sugawara, S.; Hotta, K. Purification and characterization of alpha-L-fucosidases from Streptomyces sp. OH11242 (2001), Comp. Biochem. Physiol. B, 130, 375-383.
[Cordero 2001] Cordero, O.J.; Merino, A.; De la Cadena, M.P.; Bugia, B.; Nogueira, M.; Vinuela, J.E.; Martinez-Zorzano, V.S.; De Carlos, A.; Rodriguez-Berrocal, F.J. Cell surface human alpha-L-fucosidase (2001), Eur. J. Biochem., 268, 3321-3331.
[Eneyskaya 2001] Eneyskaya, E.V.; Kulminskaya, A.A.; Kalkkinen, N.; Nifantiev, N.E.; Arbatskii, N.P.; Saenko, A.I.; Chepurnaya, O.V.; Arutyunyan, A.V.; Shabalin, K.A.; Neustroev, K.N. An alpha-L-fucosidase from Thermus sp. with unusually broad specificity (2001), Glycoconj. J., 18, 827-834.
[de La Torre 2002] de La Torre, F.; Sampedro, J.; Zarra, I.; Revilla, G. AtFXG1, an Arabidopsis gene encoding alpha-L-fucosidase active against fucosylated xyloglucan oligosaccharides (2002), Plant Physiol., 128, 247-255.
[Jacobson 2007] Jacobson, R.L.; Studentsky, L.; Schlein, Y. Glycolytic and chitinolytic activities of Phlebotomus papatasi (Diptera: Psychodidae) from diverse ecological habitats (2007), Folia Parasitol., 54, 301-309.
[Intra 2007] Intra, J.; Perotti, M.E.; Pavesi, G.; Horner, D. Comparative and phylogenetic analysis of alpha-L-fucosidase genes (2007), Gene, 392, 34-46.
[Gregg 2008] Gregg, K.J.; Finn, R.; Abbott, D.W.; Boraston, A.B. Divergent modes of glycan recognition by a new family of carbohydrate-binding modules (2008), J. Biol. Chem., 283, 12604-12613.
[Liu 2009a] Liu, S.W.; Chen, C.S.; Chang, S.S.; Mong, K.K.; Lin, C.H.; Chang, C.W.; Tang, C.Y.; Li, Y.K. Identification of essential residues of human alpha-L-fucosidase and tests of its mechanism (2009), Biochemistry, 48, 110-120.
[Lammerts van Bueren 2010] Lammerts van Bueren, A.; Ardevol, A.; Fayers-Kerr, J.; Luo, B.; Zhang, Y.; Sollogoub, M.; Bleriot, Y.; Rovira, C.; Davies, G.J. Analysis of the reaction coordinate of alpha-L-fucosidases: a combined structural and quantum mechanical approach (2010), J. Am. Chem. Soc., 132, 1804-1806.
[Benesova 2015] Benesova, E.; Lipovova, P.; Krejzova, J.; Kovalova, T.; Buchtova, P.; Spiwok, V.; Kralova, B. alpha-L-Fucosidase isoenzyme iso2 from Paenibacillus thiaminolyticus (2015), BMC Biotechnol., 15, 36 .
[Silchenko 2017] Silchenko, A.; Imbs, T.; Zvyagintseva, T.; Fedoreyev, S.; Ermakova, S. Brown alga metabolites - inhibitors of marine organism fucoidan hydrolases (2017), Chem. Nat. Compd., 53, 345-350 .
[Liu 2016] Liu, S.; Kulinich, A.; Cai, Z.P.; Ma, H.Y.; Du, Y.M.; Lv, Y.M.; Liu, L.; Voglmeir, J. The fucosidase-pool of Emticicia oligotrophica Biochemical characterization and transfucosylation potential (2016), Glycobiology, 26, 871-879 .
[Shvetsova 2015] Shvetsova, S.; Zhurishkina, E.; Bobrov, K.; Ronzhina, N.; Lapina, I.; Ivanen, D.; Gagkaeva, T.; Kulminskaya, A. The novel strain Fusarium proliferatum LE1 (RCAM02409) produces alpha-L-fucosidase and arylsulfatase during the growth on fucoidan (2015), J. Basic Microbiol., 55, 471-479 .
[Megson 2015] Megson, Z.A.; Koerdt, A.; Schuster, H.; Ludwig, R.; Janesch, B.; Frey, A.; Naylor, K.; Wilson, I.B.; Stafford, G.P.; Messner, P.; Schaeffer, C. Characterization of an alpha-L-fucosidase from the periodontal pathogen Tannerella forsythia (2015), Virulence, 6, 282-292 .
[Zhou 2022] Zhou, W.; Jiang, H.; Liang, X.; Qiu, Y.; Wang, L.; Mao, X. Discovery and characterization of a novel alpha-L-fucosidase from the marine-derived Flavobacterium algicola and its application in 2-fucosyllactose production (2022), Food Chem., 369, 130942.